LINC00566 (Homo sapiens): relations recorded in Comparative Toxicogenomics Database

LINC00566 is affected by Lactic Acid [PMID 30851411].